MNXR167331: reaction in the MetaNetX namespace

Reaction: 1-acyl-2-(9Z,12Z-octadecadienoyl)-sn-glycero-3-phospho-L-serine + CoA = a 1-acyl-sn-glycero-3-phospho-L-serine + (9Z,12Z)-octadecadienoyl-CoA
Not balanced or not checked.
Compounds:
- 1-acyl-2-(9Z,12Z-octadecadienoyl)-sn-glycero-3-phospho-L-serine (MNXM146785; chebi:75066), C25H42NO10P*, charge -1, SMILES [*]C(=O)OC[C@H](COP(=O)([O-])OC[C@H]([NH3+])C(=O)[O-])OC(=O)CCCCCCC/C=C\C/C=C\CCCCC
- CoA (MNXM727276; chebi:57287), C21H32N7O16P3S, charge -4, SMILES CC(C)(COP(=O)([O-])OP(=O)([O-])OC[C@H]1O[C@@H](N2C=NC3=C2N=CN=C3N)[C@H](O)[C@@H]1OP(=O)([O-])[O-])[C@@H](O)C(=O)NCCC(=O)NCCS
- a 1-acyl-sn-glycero-3-phospho-L-serine (MNXM733045; chebi:64379), C7H12NO9P*, charge -1, SMILES [*]C(=O)OC[C@@H](O)COP(=O)([O-])OC[C@H]([NH3+])C(=O)[O-]
- (9Z,12Z)-octadecadienoyl-CoA (MNXM735506; chebi:57383), C39H62N7O17P3S, charge -4, SMILES CCCCC/C=C\C/C=C\CCCCCCCC(=O)SCCNC(=O)CCNC(=O)[C@H](O)C(C)(C)COP(=O)([O-])OP(=O)([O-])OC[C@H]1O[C@@H](N2C=NC3=C2N=CN=C3N)[C@H](O)[C@@H]1OP(=O)([O-])[O-]

The same reaction in each source database:
- Rhea 37567: a 1-acyl-sn-glycero-3-phospho-L-serine + (9Z,12Z)-octadecadienoyl-CoA = 1-acyl-2-(9Z,12Z-octadecadienoyl)-sn-glycero-3-phospho-L-serine + CoA
